Reaction: water (CHEBI:15377) + phosphatidylcholine(1+) (CHEBI:49183) => 1,2-diacyl-sn-glycerol (CHEBI:17815) + phosphocholine (CHEBI:18132)

Catalytic residues:
- Asp93 (Asp55 in PDB 1ah7 chain A, CATH 1.10.575.10): hydrogen bond acceptor, hydrogen bond donor, metal ligand, proton acceptor, proton donor
- His156 (His118 in PDB 1ah7 chain A, CATH 1.10.575.10): metal ligand
- Asp160 (Asp122 in PDB 1ah7 chain A, CATH 1.10.575.10): metal ligand
- His166 (His128 in PDB 1ah7 chain A, CATH 1.10.575.10): metal ligand
- His180 (His142 in PDB 1ah7 chain A, CATH 1.10.575.10): metal ligand
- Glu184 (Glu146 in PDB 1ah7 chain A, CATH 1.10.575.10): metal ligand
- His52 (His14 in PDB 1ah7 chain A, CATH 1.10.575.10): metal ligand
- His107 (His69 in PDB 1ah7 chain A, CATH 1.10.575.10): metal ligand

Mechanism proposal 1 (rating 3 of 3): Crystallographic data has shown the substrate phosphate to coordinate directly to the tri-metallic active site, as well as proximate amino acids. The general base (Asp55) deprotonates water, which initiates a nucleophilic attack on the phosphorus atom of the phosphodiester linkage. This results in two products, phosphorylcholine and diacylglycerol. Diacylglycerol should be activated by a general acid, which could be one of the Zn(II) ions or could be another amino acid, but the identity of this is unknown.
Step 1. Asp55 deprotonates water, which initiates nucleophilic attack on the phosphate in a substitution reaction, eliminating 1,2-diacylglycerol.
Step 2. Diacylglycerol deprotonates Asp55 in an inferred return step.
Chemical components: intermediate terminated, inferred reaction step, overall product formed, bimolecular nucleophilic substitution, hydrolysis, native state of enzyme regenerated, rate-determining step, overall reactant used, intermediate formation, proton transfer
References: (PMID:10194360); (PMID:9548962); (PMID:2493587); (PMID:8230197); (PMID:8841144); (PMID:26976751)

Mechanism proposal 2 (rating 2 of 3): The phosphate group of the substrate binds to the trinuclear zinc cluster mainly through direct coordination to Zn1 and Zn2, and hydrogen bonding to the Zn2-bound water molecule. The hydroxide bridging Zn1 and Zn3 makes the nucleophilic attack on the phosphorus center, concertedly with the dissociation of the leaving alkoxide, which takes a proton from the Zn2-bound water molecule. In the subsequent step, the Zn2 bound hydroxide makes a reverse attack, resulting in the regeneration of the bridging hydroxide.
Step 1. Asp55 deprotonates zinc activated water, which initiates the nucleophilic attack. The DAG substrate is re-protonated from a second zinc-bound water molecule.
Step 2. The second zinc-bound water molecule attacks the phosphate to re-generate the original zinc-activated water and release the product from the active site.
Chemical components: overall product formed, bimolecular nucleophilic substitution, hydrolysis, overall reactant used, intermediate formation, proton transfer
References: (PMID:20121060)

The enzyme is phospholipase C (EC 3.1.4.3), M-CSA entry 27. Reference protein: plc (P09598) of Bacillus cereus.
Phospholipase C (PLC) from Bacillus cereus is a monomeric protein with a degree of similarly to mammalian PLCs and can mimic the action of mammalian PLCs for example by stimulating prostaglandin synthesis. The active site contains three Zn(II) ions which activate the cleavage of membrane phospholipids, liberating the polar head group and diacylglycerol. Although phosphatidylcholine is the preferred substrate, phosphatidylserine and phosphatidylethanolamine are also accepted.
